Ortholog: sushi domain-containing protein 3
KEGG ortholog K23821
Symbol: SUSD3

Functional classification
- KEGG Orthology (KO) > Brite Hierarchies > Protein families: signaling and cellular processes > Domain-containing proteins not elsewhere classified
- Domain-containing proteins not elsewhere classified > Other domain-containing proteins > Sushi domain-containing proteins

Genes in model organisms
- Homo sapiens (human): SUSD3
- Mus musculus (house mouse): Susd3
- Rattus norvegicus (rat): Susd3
- Danio rerio (zebrafish): zgc:162331

References
- Moy I et al. Estrogen-dependent sushi domain containing 3 regulates cytoskeleton organization and migration in breast cancer cells. Oncogene 34:323-33 (2015) PMID:24413080
